MNXR123973: Li+:proton antiport

Reaction: 2 PMF [side 1] + Li(+) [side 2] = 2 PMF [side 2] + Li(+) [side 1]
Mass and charge balanced. Transport between compartments.
Compounds:
- PMF (MNXM01; mnx:PMF), H, charge 1, SMILES [H+]
- Li(+) (MNXM2690; chebi:49713), Li, charge 1, SMILES [Li+]

The same reaction in each source database:
- MetaCyc TRANS-RXN-292 (Li+:proton antiport): Li+ [inside] + 2 H+ [outside] <=> Li+ [outside] + 2 H+ [inside]
- Rhea 70431: Li(+)(in) + 2 H(+)(out) = Li(+)(out) + 2 H(+)(in)
- ModelSEED rxn46534 (Li+:proton antiport): 2 H+ [outside] + Li+ [inside] = 2 H+ [inside] + Li+ [outside]
